A biochemical reaction

Equation:
Very-long-chain acyl-CoA + Malonyl-CoA <=> Very-long-chain 3-oxoacyl-CoA + CO2 + CoA

Compounds:
CoA (C00010, C21H36N7O16P3S)
CO2 (C00011, CO2)
Malonyl-CoA (C00083, C24H38N7O19P3S)
Very-long-chain acyl-CoA (C20876, C26H43N7O17P3SR)
Very-long-chain 3-oxoacyl-CoA (C20877, C26H41N7O18P3SR)

Substrate-product pairs:
CoA / Very-long-chain acyl-CoA (RC00004)
Malonyl-CoA / Very-long-chain 3-oxoacyl-CoA (RC02888)

Pathways:
Fatty acid elongation (map00062)
Metabolic pathways (map01100)
Biosynthesis of secondary metabolites (map01110)

This reaction is very-long-chain acyl-CoA:malonyl-CoA C-acyltransferase (decarboxylating).
KEGG reaction R10825

Enzymes:
very-long-chain 3-oxoacyl-CoA synthase (EC 2.3.1.199)

Orthologs:
elongation of very long chain fatty acids protein 6 (ELOVL6, K10203): human ELOVL6
elongation of very long chain fatty acids protein 2 (ELOVL2, K10205): human ELOVL2
elongation of very long chain fatty acids protein 5 (ELOVL5, K10244): human ELOVL5
fatty acid elongase 2 (ELO2, K10245): budding yeast ELO2, ELO1
fatty acid elongase 3 (ELO3, K10246): budding yeast ELO3
elongation of very long chain fatty acids protein 1 (ELOVL1, K10247): human ELOVL1
elongation of very long chain fatty acids protein 3 (ELOVL3, K10248): human ELOVL3
elongation of very long chain fatty acids protein 4 (ELOVL4, K10249): human ELOVL4
elongation of very long chain fatty acids protein 7 (ELOVL7, K10250): human ELOVL7
3-ketoacyl-CoA synthase (KCS, K15397): Arabidopsis KCS1, KCS2, KCS3, KCS4, KCS5, KCS6, KCS7, KCS8, KCS9, KCS10, KCS11, KCS12, KCS13, KCS14, KCS15, KCS16, KCS17, KCS18, KCS19, KCS20, KCS21

Comment:
Elongation of C16/C18 acyl-CoAs to very-long-chain acyl CoAs.

Cross-references:
RHEA: 32730
